Organism: Homo sapiens

Regulation collected from pathway and interaction resources:
- RPS6KB1 (Ribosomal protein S6 kinase beta-1) activates [this gene product] [ACSN, BEL-Large-Corpus, HPRD, HPRD-phos, KEGG, NCI-PID, PhosphoNetworks, PhosphoPoint, PhosphoSite, REACH, Reactome, SIGNOR, Wang, dbPTM, iPTMnet, phosphoELM; PMID 11108711, 12713446, 15905173, 16286006, 17052453, 17053147, 18423201, 19339977, 19720745, 20647036, 20832730, 21233202, 16763566, 17924679, 18707149, 19651622, 19664995, 20068231, 15071500, 16083285, 15212693, 15507151, 16404421, 22253885, 22579465, 23317821, 25220053, 29301334, 29494492, 29547541, 31106142, 19413330]
- RPS6KA1 (Ribosomal protein S6 kinase alpha-1) activates [this gene product] [ACSN, HPRD, PhosphoSite, REACH, SIGNOR, SPIKE, Wang, dbPTM, iPTMnet, phosphoELM; PMID 15187187, 15239952, 16286006, 19114553, 21233202, 15071500, 31756944, 16763566, 16083285, 17924679, 19413330]
- PIM1 (Serine/threonine-protein kinase pim-1) activates [this gene product] [ACSN, PhosphoNetworks, REACH, Wang; PMID 15187187, 15239952, 16286006, 19114553, 21233202, 23749639]
- RPS6KA3 (Ribosomal protein S6 kinase alpha-3) acts on [this gene product] [ACSN, NetworKIN, iPTMnet; PMID 15187187, 15239952, 16286006, 19114553, 21233202, 17570479]
- AKT1 (RAC-alpha serine/threonine-protein kinase) activates [this gene product] [NetworKIN, REACH, SIGNOR, iPTMnet; PMID 17570479, 18836482, 25749412]
- MELK (Maternal embryonic leucine zipper kinase) acts on [this gene product] [PhosphoSite, REACH, RLIMS-P, iPTMnet; PMID 26848623, 27528663, 34566982]
- CASP3 (Caspase-3) inhibits (majority of sources) or activates [this gene product] [HPRD, SPIKE, Wang; PMID 10672017, 11274152]
- CCNK+CDK13 complex activates [this gene product] [SIGNOR; PMID 36882522]
- CDK13 (Cyclin-dependent kinase 13) activates [this gene product] [SIGNOR, iPTMnet; PMID 36882522]
- EIF3A+EIF3B+EIF3C+EIF3D+EIF3E+EIF3F+EIF3G+EIF3H+EIF3I+EIF3J+EIF3K+EIF3L+EIF3M complex activates [this gene product] [SIGNOR; PMID 17581632]
- MAP3K7 (Mitogen-activated protein kinase kinase kinase 7) activates [this gene product] [PhosphoNetworks, PhosphoSite, Wang; PMID 27482120]
- PAK2 (Serine/threonine-protein kinase PAK 2) acts on [this gene product] [HPRD, PhosphoPoint; PMID 16281055]
- PIM2 (Serine/threonine-protein kinase pim-2) acts on [this gene product] [REACH, iPTMnet; PMID 23749639]
- PRKCA (Protein kinase C alpha type) activates [this gene product] [NetworKIN, PhosphoNetworks, Wang; PMID 17570479]
- Signalling regulators without a cited paper, each activates [this gene product]: BMX, CDK4, CDK7, CSNK2A1, GRK2, MAPKAPK5, MKNK1, PKN1, RAF1, SCYL2, SRPK2, STK38L, STK4, WEE1 [PhosphoNetworks, Wang]; FGR, FYN, PAN2, PAN3, RPS6KB2 [Wang]
- AR (Androgen receptor) regulates transcription of [this gene product] [HTRIdb; PMID 20610535]
- MYC (Myc proto-oncogene protein) induces transcription of [this gene product] [DoRothEA-A, ENCODE-proximal, HTRI, HTRIdb, RegNetwork, TFactS, TRED, DoRothEA confidence A; PMID 12747840]
- hsa-miR-216a-3p targets the mRNA of [this gene product] [ncRDeathDB; PMID 24958806]
- hsa-miR-216a-5p targets the mRNA of [this gene product] [ncRDeathDB; PMID 24958806]
- Phosphorylation at Ser230 by MAP3K7 [PhosphoSite]
- Phosphorylation at Ser406 by MELK [PhosphoSite, REACH, RLIMS-P; PMID 27528663, 34566982]
- Phosphorylation at Ser422 by RPS6KB1 [BEL-Large-Corpus, HPRD, KEA, NCI-PID, PhosphoNetworks, PhosphoSite, REACH, Reactome, SIGNOR, dbPTM, phosphoELM; PMID 16763566, 17924679, 18707149, 19651622, 19664995, 20068231, 15071500, 16083285, 15212693, 15507151, 16286006, 16404421, 22253885, 22579465, 23317821, 25220053, 29301334, 29494492, 29547541, 31106142, 19413330]; RPS6KA1 [HPRD, PhosphoSite, REACH, SIGNOR, dbPTM, phosphoELM; PMID 15071500, 31756944, 16083285, 16763566, 17924679, 19413330]; AKT1 [KEA, REACH, SIGNOR; PMID 17570479, 18836482, 25749412]; CDK13 [SIGNOR; PMID 36882522]; CCNK [SIGNOR; PMID 36882522]; MELK [PhosphoSite]
- Binding partners, no direction known: EIF3A [HINT, HPRD, IntAct, SPIKE; PMID 16763566, 8816444]; EIF3B [HINT, InnateDB; PMID 16286006, 35271311]; EIF4E [Cui2007, HPRD, Wang; PMID 2016328]; PABPC1 [BioGRID, HPRD, Wang; PMID 11274152]; SFN [HPRD, Lit-BM-17; PMID 17361185]; YWHAE [HINT, InnateDB; PMID 20462248, 36931259]

Intercellular roles and location: intracellular

Target: EIF4B
Identifier: P23588
Protein name: Eukaryotic translation initiation factor 4B